A biosynthetic gene cluster
Organism: Tolypocladium sp. 49Y (NCBI taxon 2789198)
Biosynthetic class: PKS; NRPS, Type I
Locus: MT127616.1. Evidence linking the locus to the compound: Heterologous expression
Annotation: completeness unknown, quality questionable.

Genes, in cluster order
- tolB (QPC57088.1; 527 aa, - strand): cytochrome P450. predicted role: biosynthetic, additional; domains p450
- tolD (QPC57089.1; 401 aa, + strand): cytochrome P450 hydroxylase. predicted role: biosynthetic, additional; domains p450
- tolA (QPC57090.1; 4036 aa, - strand): polyketide synthase-nonribosomal peptide synthetase. predicted role: biosynthetic; domain order PKS_KS(Iterative-KS) - PKS_AT - PKS_DH - cMT - PKS_KR - PKS_PP - Condensation_LCL - AMP-binding - PP-binding - TD
- tolC (QPC57091.1; 439 aa, + strand): enoyl reductase. predicted role: biosynthetic, additional; domain order PKS_ER

References: PMID 33095987, doi:10.1021/acs.jnatprod.0c00675

This cluster makes tolypyridone C (MIBiG BGC0002230).

Compounds
- tolypyridone C: SMILES C/C=C/C[C@H](C)C[C@H](C)C(=O)C1=C(O)C(C2=CC=C(O)C=C2)=CNC1=O; bioactivity: antifungal at 6.25 micromolar; database ids npatlas:NPA029476, pubchem:156580946